MNXR186204: reaction in the MetaNetX namespace

Reaction: 5-chloromaleylacetate = (2Z,4Z)-2-chloro-3-hydroxyhexa-2,4-dienedioate
Mass and charge balanced.

The same reaction in each source database:
- MetaCyc RXN-18364: (2Z,4Z)-2-chloro-3-hydroxyhexa-2,4-dienedioate <=> 5-chloromaleylacetate
- ModelSEED rxn45272: (2Z,4Z)-2-chloro-3-hydroxyhexa-2,4-dienedioate = 5-chloromaleylacetate
